Bacterial RNA-metabolizing Zn-dependent hydrolases

Functional roles, each with the reactions it catalyses.

Cytochrome d ubiquinol oxidase subunit II (EC 1.10.3.-)
  0.5 O2 [inside] + 2.5 H+ [inside] + Ubiquinol-8 [inside] => H2O [inside] + 2.5 H+ [outside] + Ubiquinone-8 [inside] (rxn10113)
  0.5 O2 [inside] + 2 H+ [inside] + Menaquinol 8 [inside] => H2O [inside] + 2 H+ [outside] + Menaquinone 8 [inside] (rxn10806)
Trk system potassium uptake protein trkA
  H+ [outside] + K+ [inside] <=> H+ [inside] + K+ [outside] (rxn05596)

Class: Clustering-based subsystems